Coenzyme F420 biosynthesis in Halobacterium salinarum (strain ATCC 29341 / DSM 671 / R1)

Class: Cofactor biosynthesis

Member: 2-phospho-L-lactate guanylyltransferase, gene cofC (OE_3721F), UniProt B0R6P7, EC 2.7.7.68
  (2S)-2-phospholactate + GTP + H(+) = (2S)-lactyl-2-diphospho-5'-guanosine + diphosphate [RHEA:63424]
  Evidence for the pathway: by sequence model
Member: 2-phospho-L-lactate transferase, gene cofD (OE_3057F), UniProt B0R5L0, EC 2.7.8.28
  (2S)-lactyl-2-diphospho-5'-guanosine + 7,8-didemethyl-8-hydroxy-5-deazariboflavin = oxidized coenzyme F420-0 + GMP + H(+) [RHEA:63444]
  Cofactors: Mg(2+)
  Function: Catalyzes the transfer of the 2-phospholactate moiety from (2S)-lactyl-2-diphospho-5'-guanosine to 7,8-didemethyl-8-hydroxy-5-deazariboflavin (FO) with the formation of oxidized coenzyme F420-0 and GMP.
  Evidence for the pathway: by sequence model
Member: Coenzyme F420:L-glutamate ligase, gene cofE (OE_4628R), UniProt B0R870, EC 6.3.2.31, 6.3.2.34
  oxidized coenzyme F420-0 + GTP + L-glutamate = oxidized coenzyme F420-1 + GDP + phosphate + H(+) [RHEA:30555]
  oxidized coenzyme F420-1 + GTP + L-glutamate = oxidized coenzyme F420-2 + GDP + phosphate + H(+) [RHEA:30523]
  Cofactors: Mg(2+), Mn(2+), K(+)
  Function: Catalyzes the GTP-dependent successive addition of two or more gamma-linked L-glutamates to the L-lactyl phosphodiester of 7,8-didemethyl-8-hydroxy-5-deazariboflavin (F420-0) to form coenzyme F420-0-glutamyl-glutamate (F420-2) or polyglutamated F420 derivatives.
  Evidence for the pathway: by sequence model
